KIR2DL1: innate immunity interactions
Curated in InnateDB. Organism: Homo sapiens.

KIR2DL1 directly interacts with HLA-C (direct interaction). fluorescence polarization spectroscopy, PMID 19858347
KIR2DL1 forms a complex with PTPN6 and PTPN11 (complex assembly). anti tag coimmunoprecipitation, T cell, PMID 18574028
KIR2DL1 physically associates with ARRB2 (physical association). anti tag coimmunoprecipitation, natural killer cell, acute lymphoblastic leukemia cell line, PMID 19828694
KIR2DL1 physically associates with ARRB2 (physical association). two hybrid, PMID 21070852
KIR2DL1 physically associates with HLA-C (physical association). surface plasmon resonance, PMID 16141329
KIR2DL1 physically associates with PTPN11 (physical association). anti tag coimmunoprecipitation, natural killer cell, acute lymphoblastic leukemia cell line, PMID 19828694
KIR2DL1 physically associates with SVIL (physical association). two hybrid, PMID 21070852